Compound: Tolazoline
KEGG compound C07147
Also called: 4,5-Dihydro-2-(phenylmethyl)-1H-imidazole

## Properties
Formula: C10H12N2
Exact mass: 160.1000
Mol weight: 160.22

## Comment
Same as: D08614

## Cross-references
CAS: 59-98-3
PubChem: 9356
NIKKAJI: J4.796A
